Pathway figure: Proposed action pathway of genistein to regulate insulin IRS1/Akt signalling in adipose tissue
Paper: Opposite effects of genistein on the regulation of insulin-mediated glucose homeostasis in adipose tissue. M Wang, et al. Br J Pharmacol. 2013 Sep;170(2):328-340. PMC3834757, F11
Possible Homo sapiens genes, matched automatically to the figure's text: PIK3R6, IRS1, AKT3, IKBKB, PRKAB2, SLC2A4, AKT1, PIK3R5, PRKAG2, PRKAG3, PRKAA1, PRKAB1, PIK3R3, PIK3CG, PRKAG1, PIK3CB, PRKAA2, PIK3R4, PIK3CA, AKT2, PIK3CD

Caption: Proposed action pathway of genistein to regulate insulin IRS1/Akt signalling in adipose tissue. Under normal conditions, genistein suppressed insulin tyrosine phosphorylation of IRS1, leading to a suppression of insulin-mediated GLUT4 translocation. In contrast, under inflammatory conditions, it inhibited IKKβ phosphorylation via activation of AMPK and this resulted in the restoration of GLUT4 translocation mediated by the insulin IRS1/Akt pathway.
